Compensatory Hyperinsulinemia
Organism: Homo sapiens
Source: DisGeNet, disease

Members (18):
COL3A1, FANCA, FANCC, FBN1, GCG, GLUD1, GPX1, HMOX1, INS, INSR, IRS1, LEP, LEPR, MC4R, NEIL1, NOS3, PTPN1, TSC22D3